DDX17 (Homo sapiens): relations recorded in Comparative Toxicogenomics Database
This database curates links between chemicals and genes. Its gene-to-gene pairs are inferred by rule, often only because both genes are linked to the same chemical, so the cited papers may not show a direct effect.

DDX17 has its expression controlled by FGF2 [PMID 37664457]; INS [PMID 28628672]; NOG [PMID 27188386].
DDX17 has its state changed by AQP7 [PMID 11972053, 32406909]; AQP9 [PMID 11972053, 19341753, 32406909]; AS3MT [PMID 28537708, 32406909]; CTSL [PMID 23968587, 32406909]; GSTO1 [PMID 16930657, 32406909]; OGA; PNP [PMID 12928150, 19248796, 32406909]; SLCO1B1 [PMID 16479312, 32406909].
DDX17 is affected by (-)-demecolcine [PMID 23649840]; 17beta-estradiol [PMID 21795739, 32145629]; 2,2',4,4'-Tetrabromodiphenyl ether [PMID 31675489]; 2,3,7,8-tetrachlorodibenzodioxine [PMID 21570461, 22574217]; 2,4,6-tribromophenol [PMID 31675489]; 2,4-dibromophenyl 2,4,6-tribromophenyl ether [PMID 31675489]; 2-methylcholine [PMID 21179406]; 3,3',5,5'-tetrabromobisphenol A [PMID 31675489]; 3-isobutyl-1-methyl-7H-xanthine [PMID 28628672]; 4,4'-sulfonyldiphenol [PMID 25912373, 28628672]; CGP 52608 [PMID 28238834]; Cuprizon [PMID 34122009]; Delta(9)-tetrahydrocannabinol [PMID 32103029]; FR900359 [PMID 37730182]; N(alpha)-methyl-L-tryptophan [PMID 31054353]; N-methyl-4-phenylpyridinium [PMID 24810058]; Nicotine [PMID 16949557]; Selenium [PMID 19244175]; Vitamin E [PMID 19244175]; Zinc deficiency [PMID 18593933]; acrolein [PMID 32699268, 32845096]; all-trans-retinoic acid [PMID 10718294, 28053092]; alpha-pinene [PMID 32699268]; amiodarone [PMID 19774075]; aristolochic acid A [PMID 33212167].
DDX17 is affected by arsenite(3-) [PMID 32406909]; benzatropine [PMID 34122009]; benzo[a]pyrene [PMID 20064835, 20106945, 21632981, 33278487]; benzo[a]pyrene diol epoxide I [PMID 19150397, 20018196]; bisphenol A [PMID 28628672]; butanal [PMID 26079696]; cadmium dichloride [PMID 17582521, 19187980, 25596134]; caffeine [PMID 35688186]; chloroacetaldehyde [PMID 25596134]; cidofovir anhydrous [PMID 25596134]; cisplatin [PMID 25596134, 27594783]; clodronic acid [PMID 25596134]; cobalt dichloride [PMID 19320972]; coumarin [PMID 35688186]; cyclosporin A [PMID 21163907, 25562108]; dexamethasone [PMID 28628672]; diazinon [PMID 22964155]; dimethylarsinous acid [PMID 23487506]; dioxygen [PMID 25596134]; dorsomorphin [PMID 27188386]; entinostat [PMID 27188386]; enzyme inhibitor [PMID 23301498]; geldanamycin [PMID 26705709]; hexadecanoic acid [PMID 28073184]; hydrogen peroxide [PMID 21179406].
DDX17 is affected by ifosfamide [PMID 25596134]; indometacin [PMID 28628672]; irinotecan [PMID 20185912]; ivermectin [PMID 32959892]; lead(0) [PMID 28903495]; methyl methanesulfonate [PMID 23649840]; methylarsonous acid [PMID 23487506]; methylmercury chloride [PMID 26272509]; nickel dichloride [PMID 17312168]; okadaic acid [PMID 19397276]; ozone [PMID 32699268, 32845096]; paracetamol [PMID 21420995, 33387578]; perfluorooctanoic acid [PMID 25868421]; polychlorobiphenyl [PMID 21334430]; quercetin [PMID 21632981]; ribonucleotide; rotenone [PMID 29955902]; sunitinib [PMID 31533062]; temozolomide [PMID 31758290]; testosterone enanthate [PMID 17440010]; trichostatin A [PMID 24935251, 26272509, 27188386, 28542535]; urethane [PMID 28818685]; valproic acid [PMID 23179753, 24383497, 24935251, 26272509, 27188386, 28001369]; volatile organic compound [PMID 32699268]; vorinostat [PMID 22083351, 27188386].
DDX17 is in a complex with G3BP1; RORA.